ModelSEED biochemistry: compounds

a lipopolysaccharide with pentaacyl-lipid A (cpd44962): formula C148H255N2O88P4R, charge -10; SMILES *O[C@H]1[C@H](O)[C@@H](O)[C@@H](O[C@H]2[C@@H](O[C@@H]3[C@@H](O)[C@@H](O[C@@H]4[C@H](O)[C@H](O[C@@H]5[C@H](O)[C@@H](O[C@H]6[C@@H]([C@H](O)CO)O[C@@](OC[C@H]7O[C@@H](OC[C@H]8O[C@H](OP(=O)([O-])[O-])[C@H](NC(=O)C[C@H](O)CCCCCCCCCCC)[C@@H](OC(=O)C[C@H](O)CCCCCCCCCCC)[C@@H]8O)[C@H](NC(=O)C[C@@H](CCCCCCCCCCC)OC(=O)CCCCCCCCCCC)[C@@H](OC(=O)C[C@H](O)CCCCCCCCCCC)[C@@H]7OP(=O)([O-])[O-])(C(=O)[O-])C[C@H]6O[C@]6(C(=O)[O-])C[C@@H](O)[C@@H](O)[C@@H]([C@H](O)CO)O6)O[C@H]([C@@H](O)CO)[C@H]5OP(=O)([O-])[O-])O[C@H]([C@H](O)CO[C@H]5O[C@H]([C@@H](O)CO)[C@@H](O)[C@H](O)[C@@H]5O)[C@H]4OP(=O)([O-])[O-])O[C@H](CO[C@H]4O[C@H](CO)[C@H](O)[C@H](O)[C@H]4O)[C@H]3O)O[C@H](CO)[C@@H](O)[C@@H]2O)O[C@@H]1CO[C@H]1OC([C@@H](O)CO)[C@@H](O)[C@H](O)[C@@H]1O; MetaCyc LPS-with-pentaacyl-lipidA
a lipopolysaccharide (Vibrio cholerae serogroup O1) (cpd44963): formula C220H384N10O120P3R, charge -6; SMILES *O[C@@H]1[C@@H](O[C@@H]2[C@@H](O[C@@H]3[C@@H](O[C@@H]4[C@@H](O[C@@H]5[C@@H](O[C@@H]6[C@@H](O[C@@H]7[C@@H](O[C@@H]8[C@H](O)[C@@H](O[C@H]9C[C@H](O)[C@@H]([C@@H](CO)O[C@@H]%10O[C@@H]([C@H](O)CO)[C@H](O)[C@@H](O)[C@H]%10O)O[C@H]9O[C@@H]9[C@H](O)[C@@H](O[C@H]%10[C@@H]([C@H](O)CO)O[C@@](OC[C@H]%11O[C@@H](OC[C@H]%12O[C@H](OP(=O)([O-])[O-])[C@H](NC(=O)C[C@H](O)CCCCCCCCCCC)[C@@H](OC(=O)C[C@H](O)CCCCCCCCC)[C@@H]%12O)[C@H](NC(=O)C[C@@H](CCCCCCCCCCC)OC(=O)CCCCCCCCCCCCC)[C@@H](OC(=O)C[C@@H](CCCCCCCCC)OC(=O)C[C@H](O)CCCCCCCCC)[C@@H]%11OP(=O)([O-])[O-])(C(=O)[O-])C[C@H]%10OP(=O)([O-])[O-])O[C@H]([C@H](CO)O[C@@H]%10O[C@H](CO)[C@@H](O)[C@H](O)[C@H]%10O)[C@@H]9O[C@@H]9O[C@H](CO[C@]%10(CO)O[C@H](CO)[C@@H](O)[C@@H]%10O)[C@@H](O)[C@H](O)[C@H]9O)O[C@H]([C@@H](O)COC9O[C@H](CO)[C@@H](O)[C@H](O)[C@H]9[NH3+])[C@H]8O)O[C@H](C)[C@@H](NC(=O)[C@H](O)CCO)[C@@H]7O)O[C@H](C)[C@@H](NC(=O)[C@H](O)CCO)[C@@H]6O)O[C@H](C)[C@@H](NC(=O)[C@H](O)CCO)[C@@H]5O)O[C@H](C)[C@@H](NC(=O)[C@H](O)CCO)[C@@H]4O)O[C@H](C)[C@@H](NC(=O)[C@H](O)CCO)[C@@H]3O)O[C@H](C)[C@@H](NC(=O)[C@H](O)CCO)[C@@H]2O)O[C@H](C)[C@@H](NC(=O)[C@H](O)CCO)[C@@H]1O; MetaCyc A-LPS-VC
Salmonella LT2 LPS (cpd44964): formula C235H402N3O139P4R, charge -10; SMILES *O[C@@H]1[C@@H](O[C@@H]2[C@@H](O)[C@@H](O)[C@H](O[C@H]3[C@@H](O)[C@@H](CO)O[C@H](O[C@@H]4[C@@H](O[C@@H]5[C@@H](O)[C@@H](O)[C@H](O[C@H]6[C@@H](O)[C@@H](CO)O[C@H](O[C@@H]7[C@@H](O[C@@H]8[C@@H](O)[C@@H](O)[C@H](O[C@H]9[C@@H](O)[C@@H](CO)O[C@@H](O[C@@H]%10[C@H](O)[C@@H](O[C@@H]%11O[C@H](CO)[C@@H](O)[C@H](O)[C@H]%11NC(C)=O)[C@@H](O[C@H]%11[C@@H](O[C@@H]%12[C@@H](O)[C@@H](O[C@@H]%13[C@H](O)[C@H](O[C@@H]%14[C@H](O)[C@@H](O[C@H]%15[C@@H]([C@H](O)CO)O[C@@](OC[C@H]%16O[C@@H](OC[C@H]%17O[C@H](OP(=O)([O-])[O-])[C@H](NC(=O)C[C@H](O)CCCCCCCCCCC)[C@@H](OC(=O)C[C@H](O)CCCCCCCCCCC)[C@@H]%17O)[C@H](NC(=O)C[C@@H](CCCCCCCCCCC)OC(=O)CCCCCCCCCCC)[C@@H](OC(=O)C[C@@H](CCCCCCCCCCC)OC(=O)CCCCCCCCCCCCC)[C@@H]%16OP(=O)([O-])[O-])(C(=O)[O-])C[C@H]%15O[C@]%15(C(=O)[O-])C[C@@H](O)[C@@H](O)[C@@H]([C@H](O)CO)O%15)O[C@H]([C@@H](O)CO)[C@H]%14OP(=O)([O-])[O-])O[C@H]([C@H](O)CO[C@H]%14O[C@H]([C@@H](O)CO)[C@@H](O)[C@H](O)[C@@H]%14O)[C@H]%13OP(=O)([O-])[O-])O[C@H](CO[C@H]%13O[C@H](CO)[C@H](O)[C@H](O)[C@H]%13O)[C@H]%12O)O[C@H](CO)[C@H](O)[C@@H]%11O)O[C@@H]%10CO)[C@@H]9O)O[C@H]8C)O[C@H](CO)[C@@H](O)[C@@H]7O[C@H]7O[C@H](C)[C@H](O)C[C@H]7O)[C@@H]6O)O[C@H]5C)O[C@H](CO)[C@@H](O)[C@@H]4O[C@H]4O[C@H](C)[C@H](O)C[C@H]4O)[C@@H]3O)O[C@H]2C)O[C@H](CO)[C@@H](O)[C@@H]1O[C@H]1O[C@H](C)[C@H](O)C[C@H]1O; MetaCyc Salmonella-LT2-LPS; reaction: core oligosaccharide-lipid A (Salmonella typhimurium) + Salmonella enterica serotype O:4 (B1) O antigen <=> H+ + Bactoprenyl diphosphate + Salmonella LT2 LPS (rxn59250)
a lipopolysaccharide with tetraacyl lipid A (cpd44965): formula C136H233N2O87P4R, charge -10; SMILES *O[C@H]1[C@H](O)[C@@H](O)[C@@H](O[C@H]2[C@@H](O[C@@H]3[C@@H](O)[C@@H](O[C@@H]4[C@H](O)[C@H](O[C@@H]5[C@H](O)[C@@H](O[C@H]6[C@@H]([C@H](O)CO)O[C@@](OC[C@H]7O[C@@H](OC[C@H]8O[C@H](OP(=O)([O-])[O-])[C@H](NC(=O)C[C@H](O)CCCCCCCCCCC)[C@@H](OC(=O)C[C@H](O)CCCCCCCCCCC)[C@@H]8O)[C@H](NC(=O)C[C@H](O)CCCCCCCCCCC)[C@@H](OC(=O)C[C@H](O)CCCCCCCCCCC)[C@@H]7OP(=O)([O-])[O-])(C(=O)[O-])C[C@H]6O[C@]6(C(=O)[O-])C[C@@H](O)[C@@H](O)[C@@H]([C@H](O)CO)O6)O[C@H]([C@@H](O)CO)[C@H]5OP(=O)([O-])[O-])O[C@H]([C@H](O)CO[C@H]5O[C@H]([C@@H](O)CO)[C@@H](O)[C@H](O)[C@@H]5O)[C@H]4OP(=O)([O-])[O-])O[C@H](CO[C@H]4O[C@H](CO)[C@H](O)[C@H](O)[C@H]4O)[C@H]3O)O[C@H](CO)[C@@H](O)[C@@H]2O)O[C@@H]1CO[C@H]1OC([C@@H](O)CO)[C@@H](O)[C@H](O)[C@@H]1O; synonyms a lipopolysaccharide with lipid IVA; MetaCyc LPS-with-tetraacyl-lipidA
a (2-aminoethyl)phosphonate-glycoconjugate (cpd44966): formula C2H7NO3PR, charge 0; SMILES *OP(=O)([O-])CC[NH3+]; MetaCyc 2-AEP-Glycoconjugates
a smooth-form lipopolysaccharide (cpd44967): synonyms (S)-form LPS; smooth-form LPS; MetaCyc Smooth-Form-LPS
an ultra-long-chain fatty aldehyde (cpd44968): formula C27H53OR, charge 0; SMILES *CCCCCCCCCCCCCCCCCCCCCCCCCCC=O; synonyms an ultra-long-chain aldehyde; MetaCyc Ultra-Long-Chain-Aldehydes
a short-chain fatty aldehyde (cpd44969): formula C5H9OR, charge 0; SMILES *CCCCC=O; synonyms a short-chain aldehyde; MetaCyc Short-Chain-Aldehydes
a herbicide (cpd44970): MetaCyc Herbicides
a mycotoxin (cpd44971): MetaCyc Mycotoxins
a farnesol (cpd44972): formula C15H26O, charge 0, mass 222.37; SMILES CC(C)=CCCC(C)=CCCC(C)=CCO; InChIKey CRDAMVZIKSXKFV-UHFFFAOYSA-N; MetaCyc Farnesols
a polyprenol (cpd44973): MetaCyc Polyprenols
an aliphatic diamine (cpd44974): synonyms aliphatic diamine; MetaCyc Aliphatic-Diamines
alpha-1,2-D-mannobiose (cpd44975): formula C12H22O11, charge 0, mass 342.299; SMILES OC[C@H]1O[C@H](O[C@@H]2C(O)O[C@H](CO)[C@@H](O)[C@@H]2O)[C@@H](O)[C@@H](O)[C@@H]1O; InChIKey HIWPGCMGAMJNRG-VXSGSMIHSA-N; synonyms 2-O-alpha-D-mannopyranosyl-D-mannopyranose; alpha-D-mannopyranosyl-(1->2)-D-mannopyranose; MetaCyc Alpha-1-2-Mannobiose; reaction: H2O + alpha-1,2-D-mannobiose <=> 2 D-Mannose (rxn57274)
a peptidoglycan with D,D crosslinks (cpd44976): formula C127H201N14O43P2R5, charge -4; SMILES *O[C@@H]1O[C@H](CO)[C@@H](O[C@@H]2O[C@H](CO)[C@@H](O*)[C@H](O)[C@H]2NC(C)=O)[C@H](O[C@H](C)C(=O)N[C@@H](C)C(=O)N[C@H](CCC(=O)N[C@@H](CCC[C@H](*)[NH3+])C(=O)N[C@H](C)C(=O)NC(*)CCC[C@H](NC(=O)CC[C@@H](NC(=O)[C@H](C)NC(=O)[C@@H](C)O[C@@H]2[C@@H](NC(C)=O)[C@@H](OP(=O)([O-])OP(=O)([O-])OC/C=C(/C)CC/C=C(/C)CC/C=C(/C)CC/C=C(/C)CC/C=C(/C)CC/C=C(/C)CC/C=C(/C)CC/C=C(/C)CC/C=C(\C)CC/C=C(\C)CCC=C(C)C)O[C@H](CO)[C@H]2O[C@@H]2O[C@H](CO)[C@@H](O*)[C@H](O)[C@H]2NC(C)=O)C(=O)[O-])C(=O)N[C@H](C)C(=O)[O-])C(=O)[O-])[C@H]1NC(C)=O; MetaCyc Peptidoglycan-DD-crosslinks
a peptidoglycan with L,D crosslinks (cpd44977): formula C69H106N13O35R5, charge -2; SMILES *O[C@@H]1O[C@H](CO)[C@@H](O[C@@H]2O[C@H](CO)[C@@H](O*)[C@H](O)[C@H]2NC(C)=O)[C@H](O[C@H](C)C(=O)N[C@@H](C)C(=O)N[C@H](CCC(=O)N[C@@H](CCC[C@@H](*)NC(=O)[C@H](CCC[C@H](*)[NH3+])NC(=O)CC[C@@H](NC(=O)[C@H](C)NC(=O)[C@@H](C)O[C@H]2[C@H](O[C@@H]3O[C@H](CO)[C@@H](O*)[C@H](O)[C@H]3NC(C)=O)C3COC(O3)[C@@H]2NC(C)=O)C(=O)[O-])C(=O)N[C@H](C)C(=O)[O-])C(=O)[O-])[C@H]1NC(C)=O; MetaCyc Peptidoglycan-LD-crosslinks
a peptidoglycan with cross-links (L. plantarum) (cpd44978): formula C74H116N14O41, charge -4, mass 1857.8; SMILES CC(=O)N[C@@H]1[C@@H](O[C@H](C)C(=O)N[C@@H](C)C(=O)N[C@H](CCC(=O)N[C@@H](CCC[C@@H](NC(=O)[C@@H](C)NC(=O)[C@H](CCC[C@@H]([NH3+])C(=O)[O-])NC(=O)CC[C@@H](NC(=O)[C@H](C)NC(=O)[C@@H](C)O[C@@H]2[C@@H](NC(C)=O)[C@H](O)O[C@H](CO)[C@H]2O[C@@H]2O[C@H](CO)[C@@H](O)[C@H](O)[C@H]2NC(C)=O)C(=O)[O-])C(=O)[O-])C(=O)N[C@H](C)C(=O)[O-])C(=O)[O-])[C@H](O[C@@H]2O[C@H](CO)[C@@H](O)[C@H](O)[C@H]2NC(C)=O)[C@@H](CO)O[C@H]1O; InChIKey NPCHWMKHBUDROE-KQXGDFSBSA-J; MetaCyc PEPTIDOGLYCAN-WITH-CROSS-LINKS-L-PLANTARUM; reaction: H2O + a peptidoglycan with cross-links (L. plantarum) <=> a peptidoglycan cleavage product 2 (L. plantarum) + a peptide cleavage product 1 (L. plantarum) (rxn59301)
an O-acetylated amino acid (cpd44979): MetaCyc O-Acetylated-Amino-Acids
alpha-carrageenose (cpd44980): formula C24H34O25R2S2, charge -2; SMILES *O[C@H]1O[C@@H]2CO[C@@H]([C@H]2O[C@@H]2O[C@H](CO)[C@H](O)[C@H](O[C@H]3O[C@@H]4CO[C@@H]([C@H]4O[C@@H]4O[C@H](CO)[C@H](O)[C@H](O*)[C@H]4O)[C@H]3OS(=O)(=O)[O-])[C@H]2O)[C@H]1OS(=O)(=O)[O-]; synonyms alpha-carrageenan; MetaCyc alpha-Carrageenan
theta-carrageenose (cpd44981): formula C24H32O31R2S4, charge -4; SMILES *O[C@H]1O[C@@H]2CO[C@@H]([C@H]2O[C@@H]2O[C@H](CO)[C@H](O)[C@H](O[C@H]3O[C@@H]4CO[C@@H]([C@H]4O[C@@H]4O[C@H](CO)[C@H](O)[C@H](O*)[C@H]4OS(=O)(=O)[O-])[C@H]3OS(=O)(=O)[O-])[C@H]2OS(=O)(=O)[O-])[C@H]1OS(=O)(=O)[O-]; synonyms theta-carrageenan; MetaCyc theta-Carrageenan
beta-carrageenose (cpd44982): formula C24H36O19R2, charge 0; SMILES *O[C@H]1O[C@@H]2CO[C@H]([C@H]1O)[C@H]2O[C@@H]1O[C@H](CO)[C@H](O)[C@H](O[C@H]2O[C@@H]3CO[C@H]([C@H]2O)[C@H]3O[C@@H]2O[C@H](CO)[C@H](O)[C@H](O*)[C@H]2O)[C@H]1O; synonyms beta-carrageenan; MetaCyc beta-Carrageenan
a carrageenose oligosaccharide (cpd44984): MetaCyc Carrageenose-oligosaccharides
an alpha-D-Kdo-(2->4)-alpha-D-Kdo-(2->6)-[lipid A] (cpd44985): formula C28H41N2O23R6, charge -1; SMILES *N[C@H]1[C@@H](O*)O[C@H](CO[C@@H]2O[C@H](CO[C@]3(C(=O)[O-])C[C@@H](O[C@]4(C(=O)[O-])C[C@@H](O)[C@@H](O)[C@@H]([C@H](O)CO)O4)[C@@H](O)[C@@H]([C@H](O)CO)O3)[C@@H](O*)[C@H](O*)[C@H]2[NH2+]*)[C@@H](O)[C@@H]1O*; synonyms a (Kdo)2-[lipid A]; a Kdo2-[lipid A]; MetaCyc CPD-24512; reaction: ADP-L-glycero-D-manno-heptose + an alpha-D-Kdo-(2->4)-alpha-D-Kdo-(2->6)-[lipid A] <=> ADP + H+ + an alpha-Hep-(1->5)-[alpha-Kdo-(2->4)]-alpha-Kdo-(2->6)-[lipid A] (rxn59757)
an alpha-Hep-(1->7)-alpha-Hep-(1->3)-4-O-phospho-alpha-Hep-(1->5)-[alpha-Kdo-(2->4)]-alpha-Kdo-(2->6)-[lipid A] (cpd44987): formula C49H76N2O44PR6, charge -3; SMILES *N[C@H]1[C@@H](O*)O[C@H](CO[C@@H]2O[C@H](CO[C@]3(C(=O)[O-])C[C@@H](O[C@]4(C(=O)[O-])C[C@@H](O)[C@@H](O)[C@@H]([C@H](O)CO)O4)[C@@H](O[C@H]4O[C@H]([C@@H](O)CO)[C@@H](OP(=O)([O-])[O-])[C@H](O[C@@H]5O[C@H]([C@H](O)CO[C@H]6O[C@H]([C@@H](O)CO)[C@@H](O)[C@H](O)[C@@H]6O)[C@@H](O)[C@H](O)[C@@H]5O)[C@@H]4O)[C@@H]([C@H](O)CO)O3)[C@@H](O*)[C@H](O*)[C@H]2[NH2+]*)[C@@H](O)[C@@H]1O*; synonyms a (heptosyl)3-Kdo2-[lipid A]-phosphate; MetaCyc CPD-24516; reaction: ADP-L-glycero-D-manno-heptose + an alpha-Hep-(1->3)-4-O-phospho-alpha-Hep-(1->5)-[alpha-Kdo-(2->4)]-alpha-Kdo-(2->6)-[lipid A] <=> ADP + H+ + an alpha-Hep-(1->7)-alpha-Hep-(1->3)-4-O-phospho-alpha-Hep-(1->5)-[alpha-Kdo-(2->4)]-alpha-Kdo-(2->6)-[lipid A] (rxn59601)
a lipid A (cpd44989): formula C12H19N2O9R6, charge 1; SMILES *N[C@H]1[C@@H](O*)O[C@H](CO[C@@H]2O[C@H](CO)[C@@H](O*)[C@H](O*)[C@H]2[NH2+]*)[C@@H](O)[C@@H]1O*; MetaCyc Lipid-A
an alpha-Kdo-(2->4)-alpha-Kdo-(2->6)-(acyl)2-[lipid IVA] (cpd44990): formula C46H62N2O39P2R6, charge -6; SMILES *C[C@@H](O)CC(=O)N[C@H]1[C@@H](OP(=O)([O-])[O-])O[C@H](CO[C@@H]2O[C@H](CO[C@]3(C(=O)[O-])C[C@@H](O[C@]4(C(=O)[O-])C[C@@H](O)[C@@H](O)[C@@H]([C@H](O)CO)O4)[C@@H](O)[C@@H]([C@H](O)CO)O3)[C@@H](OP(=O)([O-])[O-])[C@H](OC(=O)C[C@@H](C*)OC(*)=O)[C@H]2NC(=O)C[C@@H](C*)OC(*)=O)[C@@H](O)[C@@H]1OC(=O)C[C@H](O)C*; synonyms 3-deoxy-alpha-D-manno-oct-2-ulopyranosyl-(2->4)-3-deoxy-alpha-D-manno-oct-2-ulopyranosyl-(2->6)-2-deoxy-2-{[(3R)-3-(acyloxy)acyl]amino}-3-O-[(3R)-3-(acyloxy)acyl]-4-O-phospho-beta-D-glucopyranosyl-(1->6)-2-deoxy-3-O-[(3R)-3-hydroxyacyl]-2-{[(3R)-3-hydroxyacyl]amino}-1-O-phospho-alpha-D-glucopyranose; MetaCyc Kdo-2-4-Kdo-2-6-acyl2-Lipid-IVA; reaction: an alpha-Kdo-(2->4)-alpha-Kdo-(2->6)-(acyl)-[lipid IVA] + a fatty acyl-[acyl-carrier protein] <=> ACP + an alpha-Kdo-(2->4)-alpha-Kdo-(2->6)-(acyl)2-[lipid IVA] (rxn58004)
a carrageenan oligosaccharide (cpd44992): MetaCyc Carrageenan-oligosaccharides